MNXR132783: taurine dioxygenase

Reaction: 2-oxoglutarate + 1-pentanesulfonate + O2 = CO2 + H(+) + succinate + sulfite + pentanal
Mass and charge balanced.
Compounds:
- 2-oxoglutarate (MNXM1368744; chebi:16810), C5H4O5, charge -2, SMILES O=C([O-])CCC(=O)C(=O)[O-]
- 1-pentanesulfonate (MNXM73204; metacycM:CPD0-2075), C5H11O3S, charge -1, SMILES CCCCCS(=O)(=O)[O-]
- O2 (MNXM735438; chebi:15379), O2, charge 0, SMILES O=O
- CO2 (MNXM13; chebi:16526), CO2, charge 0, SMILES O=C=O
- H(+) (MNXM1; mnx:PROTON), H, charge 1, SMILES [H+]
- succinate (MNXM25; chebi:30031), C4H4O4, charge -2, SMILES O=C([O-])CCC(=O)[O-]
- sulfite (MNXM726339; chebi:17359), O3S, charge -2, SMILES O=S([O-])[O-]
- pentanal (MNXM730613; chebi:84069), C5H10O, charge 0, SMILES CCCCC=O
EC numbers: 1.14.11.17 (taurine dioxygenase)

The same reaction in each source database:
- SABIO-RK 6541: O2 + 2-Oxoglutarate + Pentanesulfonic acid = CO2 + Succinate + Sulfite + Pentanal
